# Farnesyl pyrophosphate synthase (ERG20, UniProt P08524)

Organism: Saccharomyces cerevisiae S288C
EC: 2.5.1.10; 2.5.1.1
Copies in the complex: 2

## Function
Catalyzes the sequential condensation of isopentenyl pyrophosphate with the allylic pyrophosphates, dimethylallyl pyrophosphate, and then with the resultant geranylpyrophosphate to the ultimate product farnesyl pyrophosphate.

## Reactions catalysed
Dimethylallylpyrophosphate + Isopentenyl pyrophosphate => Geranyl-PP + Pyrophosphate
Geranyl-PP + Isopentenyl pyrophosphate => Farnesyl pyrophosphate + Pyrophosphate
Dimethylallylpyrophosphate + Isopentenyl pyrophosphate => Pyrophosphate + Geranyl-PP